Organism: Methanococcus vannielii (strain ATCC 35089 / DSM 1224 / JCM 13029 / OCM 148 / SB)

Member: 7-cyano-7-deazaguanine synthase, gene queC (Mevan_1240), UniProt A6URL5, EC 6.3.4.20
  7-carboxy-7-carbaguanine + NH4(+) + 2 ATP => 7-cyano-7-carbaguanine + 2 AMP + 2 diphosphate + 2 H(+) [RHEA:27982]
  7-carboxy-7-carbaguanine + ATP + H(+) => 7-carboxyadenylyl-7-carbaguanine + diphosphate [RHEA:85175]
  7-carboxyadenylyl-7-carbaguanine + NH4(+) => 7-amido-7-carbaguanine + AMP + 2 H(+) [RHEA:85179]
  7-amido-7-carbaguanine + ATP => 7-iminomethyladenylyl-7-carbaguanine + diphosphate [RHEA:85183]
  7-iminomethyladenylyl-7-carbaguanine => 7-cyano-7-carbaguanine + AMP + H(+) [RHEA:85187]
  Cofactors: Zn(2+)
  Function: Catalyzes the ATP-dependent conversion of 7-carboxy-7-deazaguanine (CDG) to 7-cyano-7-deazaguanine (preQ(0)).
  Evidence for the pathway: by sequence model

Pathway: 7-cyano-7-deazaguanine biosynthesis (purine metabolism) in Methanococcus vannielii (strain ATCC 35089 / DSM 1224 / JCM 13029 / OCM 148 / SB).
